One lipid class (a kind of Ganglioside), from SwissLipids.
SMILES: [C@@]1(O[C@]([C@@H]([C@H](C1)O)NC(C)=O)([C@@H]([C@H](O[C@]2(O[C@]([C@@H]([C@H](C2)O)NC(C)=O)([C@@H]([C@@H](CO)O[C@]3(O[C@]([C@@H]([C@H](C3)O)NC(C)=O)([C@@H]([C@@H](CO)O)O)[H])C(=O)[O-])O)[H])C(=O)[O-])CO)O)[H])(C([O-])=O)O[C@H]4[C@H]([C@H](O[C@H]([C@@H]4O)O[C@@H]5[C@H](O[C@@H](OC[C@@H]([C@@H](*)O)NC(=O)*)[C@@H]([C@H]5O)O)CO)CO)O[C@H]6[C@@H]([C@H]([C@@H](O)[C@H](O6)CO)O[C@H]7[C@@H]([C@@H](O)[C@H]([C@H](O7)CO)O)O)NC(C)=O

This is Ganglioside GT1c.